A lipid-related gene of Macaca mulatta (LIPID MAPS Proteome Database).

The entry described above is PLA2G4C, phospholipase A2, group IVC (cytosolic, calcium-independent) (Macaca mulatta).